Pathway: nitrate reduction (assimilation)
Organism: Salmonella typhi

Class: Nitrogen metabolism

Member: Cytochrome c-552, gene nrfA (STY4475), UniProt Q8Z1Q9, EC 1.7.2.2
  6 Fe(III)-[cytochrome c] + NH4(+) + 2 H2O = 6 Fe(II)-[cytochrome c] + nitrite + 8 H(+) [RHEA:13089]
  Cofactors: Ca(2+), heme c
  Location: Periplasm
  Function: Catalyzes the reduction of nitrite to ammonia, consuming six electrons in the process.
  Evidence for the pathway: by sequence model
